Extracellular lipase (gene LIP, UniProt P40600, HMDBP12137); also called Triacylglycerol lipase

Organism: Aeromonas hydrophila
EC: 3.1.1.3
Specific function: The optimum chain lengths for the acyl moiety is C6 for ester hydrolysis and C6 and C8 for triacylglycerol hydrolysis.
Domains: Lipase_bact_N (PF12262)

Associated metabolites:
Diacylglycerol

Gene Ontology:
Biological process: lipid catabolic process
Cellular component: extracellular region
Molecular function: triglyceride lipase activity

References:
PMID 8368830